pentanal + hydrogen cyanide = (2S)-2-hydroxyhexanenitrile
Rhea reaction RHEA:77399

Left side:
- pentanal: CHEBI:84069; formula C5H10O, charge 0; SMILES CCCCC=O
- hydrogen cyanide: CHEBI:18407; formula CHN, charge 0; SMILES C#N
Right side:
- (2S)-2-hydroxyhexanenitrile: CHEBI:197353; formula C6H11NO, charge 0; SMILES CCCC[C@H](O)C#N
Reaction SMILES (left to right): [H]C(=O)CCCC.C#N>>CCCC[C@H](O)C#N
Status: approved, chemically balanced.
Gene Ontology function: GO:0052891 aliphatic (S)-hydroxynitrile lyase activity
Comment: Published in: Förster S., Roos J., Effenberger F., Wajant H. and Sprauer A. The first recombinant hydroxynitrile lyase and its application in the synthesis of (S)-cyanohydrins. Angew. Chem. Int. Ed. Engl. 35:437-439 (1996) DOI=10.1002/anie.199604371
Specific form of: a monosubstituted aliphatic (S)-hydroxynitrile = an aldehyde + hydrogen cyanide (RHEA:56588)

Enzymes curated in Swiss-Prot (1 proteins, 1 organisms):
- Manihot esculenta (Cassava) (Jatropha manihot): HNL, (S)-hydroxynitrile lyase (P52705; experimental)
